Reaction: PMF (MNXM01) [side 1] + DPEP (MNXM729067) [side 1] = PMF (MNXM01) [side 2] + DPEP (MNXM729067) [side 2]
Mass and charge balanced. Transport between compartments.

The same reaction in each source database:
- ModelSEED: H+ [outside] + DPEP [outside] = H+ [inside] + DPEP [inside]

Names: Peptide transporter PTR2; PTR2_1

Source identifiers: ModelSEED rxn11229
MetaNetX MNXR151388
